# S-inosyl-L-homocysteine hydrolase
EC 3.13.1.9
Class: Hydrolases > Acting on carbon-sulfur bonds > Acting on carbon-sulfur bonds
Systematic name: S-inosyl-L-homocysteine hydrolase (inosine-forming)
Also called: SIHH

Reaction
S-inosyl-L-homocysteine + H2O = inosine + L-homocysteine

Reactions in KEGG
S-Inosyl-L-homocysteine + H2O <=> Inosine + L-Homocysteine (R12588)

Substrates
S-inosyl-L-homocysteine; H2O

Products
inosine; L-homocysteine

Pathways
Cysteine and methionine metabolism (map00270)
Metabolic pathways (map01100)

Comment
The enzyme, characterized from the methanogenic archaeon Methanocaldococcus jannaschii, binds an NAD+ cofactor. It participates in an alternative pathway for the regeneration of S-adenosyl-L-methionine from S-adenosyl-L-homocysteine that involves the deamination of the latter to S-inosyl-L-homocysteine.

Orthologs
S-inosyl-L-homocysteine hydrolase (K01566)

History
EC 3.13.1.9 created 2020

References
Miller D et al. S-Inosyl-L-Homocysteine Hydrolase, a Novel Enzyme Involved in S-Adenosyl-L-Methionine Recycling. J Bacteriol 197:2284-91 (2015) PMID:25917907
